GUCY2D: pathway-derived functional interactions
Reactome functional interaction network. Organism: Homo sapiens.

GUCY2D is functionally linked, without direction, to [activation, inhibition, same complex, shared input] GUCA1A, GUCA1B.
GUCY2D is inhibited by (-) [inhibition, same complex, shared input] GUCA1C.